# insulin-like growth factor-binding protein-like 1
KEGG ortholog K24197
Symbol: IGFBPL1

Functional classification
  KEGG Orthology (KO) > Brite Hierarchies > Protein families: genetic information processing > Membrane trafficking
  Membrane trafficking > Endocytosis > Others > Insulin-like growth factor-binding proteins

Genes in model organisms
  Homo sapiens (human): IGFBPL1
  Mus musculus (house mouse): Igfbpl1
  Rattus norvegicus (rat): Igfbpl1

Cross-references
  GO: 0005520

References
  Cai Z et al. Identification of a novel insulin-like growth factor binding protein gene homologue with tumor suppressor like properties. Biochem Biophys Res Commun 331:261-6 (2005) PMID:15845387
